Pathway: ppGpp biosynthesis
Organism: Photobacterium angustum (strain S14 / CCUG 15956) (Vibrio sp. (strain S14 / CCUG 15956))

Class: Purine metabolism

Sub-pathway: ppGpp from GTP
Step 1 of 2: GTP pyrophosphokinase, gene relA, UniProt P55133, EC 2.7.6.5
  GTP + ATP = guanosine 3'-diphosphate 5'-triphosphate + AMP [RHEA:22088]
  Function: In eubacteria ppGpp (guanosine 3'-diphosphate 5'-diphosphate) is a mediator of the stringent response that coordinates a variety of cellular activities in response to changes in nutritional abundance. This enzyme catalyzes the formation of pppGpp which is then hydrolyzed to form ppGpp. Also plays a role in the reductive division that occurs during the initial phase of nutrient starvation.
